Organism: Mus musculus

Ligands in cell-cell communication lists:
- Npnt (Nephronectin): listed by Cain 2020, CellTalkDB, ConnectomeDB2025, NicheNet v1, OmniPath ligrecextra, Skelly 2018; stimulation; PMID 11470831
- Tnc (Tenascin): listed by Cain 2020, CellTalkDB, ConnectomeDB2025, NicheNet v1, OmniPath ligrecextra, Skelly 2018; inferred from the human pair; stimulation; PMID 26055518, 7559467
- Vtn (Vitronectin): listed by Cain 2020, CellTalkDB, ConnectomeDB2025, NicheNet v1, OmniPath ligrecextra, Skelly 2018; inferred from the human pair; stimulation; PMID 7559467
- Fn1 (Fibronectin): listed by Cain 2020, ConnectomeDB2025, NicheNet v1, OmniPath ligrecextra, Skelly 2018; inferred from the human pair; stimulation; PMID 7559467, 7626807
- Spp1 (Osteopontin): listed by CellTalkDB, ConnectomeDB2025, NicheNet v1; predicted; PMID 9614184, 35414038
- Tgfb1 (Transforming growth factor beta-1 proprotein): listed by ConnectomeDB2025, NicheNet v1; inferred from the human pair; predicted; PMID 12415008
- Itgb1 (Integrin beta-1): listed by NicheNet v1; predicted
- Mfge8 (Lactadherin): listed by ConnectomeDB2025; PMID 27092791
- Tgfb3 (Transforming growth factor beta-3 proprotein): listed by ConnectomeDB2025; inferred from the human pair; PMID 12415008

Receptor: Itga8
Protein name: Integrin alpha-8